Relations of Homo sapiens ALDH5A1 in PhosphoSitePlus, through Pathway Commons

ALDH5A1 has its phosphorylation controlled by CDK2 [PMID 18847512].